MNXR123833: RXNQT-4322.c

Reaction: (Z)-1-(L-cystein-S-yl)-N-hydroxy-omega-(methylsulfanyl)octan-1-imine + H2O = pyruvate + NH4(+) + (Z)-omega-(methylsulfanyl)octyl-thiohydroximate
Mass and charge balanced.
EC numbers: 4.4.1.-; 4.4.1.13 (cysteine-S-conjugate beta-lyase)

The same reaction in each source database:
- MetaCyc RXNQT-4322: (Z)-1-(L-cystein-S-yl)-N-hydroxy-omega-(methylsulfanyl)octan-1-imine + H2O => (Z)-omega-(methylsulfanyl)octyl-thiohydroximate + pyruvate + ammonium
- ModelSEED rxn27044 (RXNQT-4322.c): H2O + S-8-methylthiooctylhydroximoyl-L-cysteine = NH3 + Pyruvate + H+ + 8-methylthiooctylhydroximate
- ModelSEED rxn43016: H2O + S-8-methylthiooctylhydroximoyl-L-cysteine = Pyruvate + H+ + NH4+ + 8-methylthiooctylhydroximate
